MNXR202511: reaction in the MetaNetX namespace

Reaction: reduced [NADPH--hemoprotein reductase] (MNXM1090405) + dodecan-1-ol (MNXM11431) + O2 (MNXM735438) = oxidized [NADPH--hemoprotein reductase] (MNXM1090406) + 1,5-dodecanediol (MNXM1379532) + H2O (WATER)
Not balanced or not checked.
Compounds:
- reduced [NADPH--hemoprotein reductase] (MNXM1090405; rheaG:11964)
- dodecan-1-ol (MNXM11431; chebi:28878), C12H26O, charge 0, SMILES CCCCCCCCCCCCO
- O2 (MNXM735438; chebi:15379), O2, charge 0, SMILES O=O
- oxidized [NADPH--hemoprotein reductase] (MNXM1090406; rheaG:11965)
- 1,5-dodecanediol (MNXM1379532; chebi:195414), C12H26O2, charge 0, SMILES CCCCCCCC(O)CCCCO
- H2O (WATER; mnx:WATER), H2O, charge 0, SMILES [H]O[H]

The same reaction in each source database:
- Rhea 76759: dodecan-1-ol + reduced [NADPH--hemoprotein reductase] + O2 = 1,5-dodecanediol + oxidized [NADPH--hemoprotein reductase] + H2O + H(+)
